PEX9 (SGD:S000004620)
GO-CAM causal activity model. Organism: Saccharomyces cerevisiae S288C.

Annotated activities:
- PEX9 acts in protein import into peroxisome matrix (input DAL7) [PMID 27663510, PMID 27678487]
- PEX9 acts in protein import into peroxisome matrix (input MLS1) [PMID 27663510, PMID 27678487]
- PEX9 acts in protein import into peroxisome matrix (input GLO1) [PMID 27663510]
- PEX9 acts in protein import into peroxisome matrix [PMID 27678487]
- PEX9 has peroxisome signal sequence receptor activity [PMID 27678487]
Other statements:
- PEX9 (located in cytosol) [PMID 27678487]
- PEX9 (located in peroxisomal membrane) [PMID 27678487]
- PEX9 (located in peroxisome) [PMID 27663510]